Levopimarinol (cpd08681) in ModelSEED biochemistry

formula C20H32O, charge 0, mass 288.0; SMILES CC(C)C1=CC[C@H]2C(=C1)CC[C@H]1[C@](C)(CO)CCC[C@]21C; InChIKey CYOURYOZWLIJFB-LWYYNNOASA-N

Synonyms: [(1R,4aR,4bS,10aR)-7-isopropyl-1,4a-dimethyl-1,2,3,4,4a,4b,5,9,10,10a-decahydrophenanthren-1-yl]methanol; abieta-8(14),12-dien-18-ol; levopimaradien-18-ol; levopimarol

KEGG C11883; ChEBI 52482

Formed in:
- Levopimaradiene => Levopimarinol (rxn04225, EC 1.14.13.-)
Consumed in:
- Levopimarinol => 2 H+ + Levopimarinal (rxn04228, EC 1.14.13.-)
- NADPH + O2 + H+ + Levopimarinol => 2 H2O + NADP + Levopimarinal (rxn49757)